Pathway figure: The miR synthesis and maturation pathway
Paper: Micro‐RNAs and breast cancer. John Le Quesne, et al. Mol Oncol. 2010 Jun;4(3):230-241. PMC5527936, F1
